One subsystem of iECNA114_1301, a genome-scale metabolic model of Escherichia coli NA114: 12 reactions and 14 genes.
The model file names no subsystems; reactions are grouped by the subsystem or pathway that their identifiers have in BiGG, VMH, KEGG or MetaCyc, so a group may be only a fragment of its pathway.

reaction | equation | compartment | EC | gene rule | PMID
Glucose 6-phosphate dehydrogenase | D-Glucose 6-phosphate + NADP+ ⇌ 6-phospho-D-glucono-1,5-lactone + H+ + NADPH | cytosol | 1.1.1.363, 1.1.1.49 | zwf [ECNA114_1899] | -
6-phosphogluconolactonase | 6-phospho-D-glucono-1,5-lactone + H2O → 6-Phospho-D-gluconate + H+ | cytosol | 3.1.1.31 | ybhE [ECNA114_0698] | -
6-phosphogluconate dehydratase | 6-Phospho-D-gluconate → 2-Dehydro-3-deoxy-D-gluconate 6-phosphate + H2O | cytosol | 4.2.1.12 | ECNA114_1898 | -
2-dehydro-3-deoxy-phosphogluconate aldolase | 2-Dehydro-3-deoxy-D-gluconate 6-phosphate → Glyceraldehyde 3-phosphate + Pyruvate | cytosol | 4.1.2.14, 4.1.2.55 | ECNA114_1897 | -
Transaldolase | Glyceraldehyde 3-phosphate + Sedoheptulose 7-phosphate ⇌ D-Erythrose 4-phosphate + D-Fructose 6-phosphate | cytosol | 2.2.1.2 | talA [ECNA114_2530] or talB [ECNA114_4652] | -
Sedoheptulose 1,7-bisphosphate D-glyceraldehyde-3-phosphate-lyase | Sedoheptulose 1,7-bisphosphate ⇌ Dihydroxyacetone phosphate + D-Erythrose 4-phosphate | cytosol | 4.1.2.13 | fba [ECNA114_2965] | -
Transketolase | D-Erythrose 4-phosphate + D-Xylulose 5-phosphate ⇌ D-Fructose 6-phosphate + Glyceraldehyde 3-phosphate | cytosol | 2.2.1.1 | tktB1 [ECNA114_2531] | -
Transketolase | Alpha-D-Ribose 5-phosphate + D-Xylulose 5-phosphate ⇌ Glyceraldehyde 3-phosphate + Sedoheptulose 7-phosphate | cytosol | 2.2.1.1 | tktB1 [ECNA114_2531] | -
Phosphofructokinase (s7p) | ATP + Sedoheptulose 7-phosphate → ADP + H+ + Sedoheptulose 1,7-bisphosphate | cytosol | 2.7.1.11 | pfkA [ECNA114_4055] | -
Phosphogluconate dehydrogenase | 6-Phospho-D-gluconate + NADP+ → CO2 + NADPH + D-Ribulose 5-phosphate | cytosol | 1.1.1.44, 1.1.1.351 | ECNA114_0877 | -
Ribulose 5-phosphate 3-epimerase | D-Ribulose 5-phosphate ⇌ D-Xylulose 5-phosphate | cytosol | 5.1.3.1 | sgcE [ECNA114_4332] or rpe [ECNA114_3483] | -
Ribose-5-phosphate isomerase | Alpha-D-Ribose 5-phosphate ⇌ D-Ribulose 5-phosphate | cytosol | 5.3.1.6 | rpiA [ECNA114_2956] or rpiB [ECNA114_4273] | -

Subsystem: Pentose phosphate pathway